Protein: Gpsm2 (G-protein signalling modulator 2 (AGS3-like, C. elegans))
Species: Mus musculus
Database: PhosphoSitePlus regulatory sites
Protein type: G protein regulator, misc.
UniProt: Q8VDU0

Modified sites with a known effect (1):
- S408 phosphorylation: AKLGRRHsMENLELM | function: molecular association, regulation | protein binding: DLG1 (induced) | note: Fluorescence Polarization | PMID 22117215
